Automatic matches of the figure's words to Homo sapiens gene names (unchecked): LPCAT2

Caption: The remodeling pathway of PAF and lyso-PAF biosynthesis. PAF-AH converts active PAF to the inactive lyso-PAF by the loss of an acetate group at the sn-2 position. Lyso-PAF AT converts lyso-PAF back to the active PAF by the reincorporation of an acetate back to the sn-2 position. Acetyl-CoA, acetyl coenzyme A; AT, acetyltransferase; Lyso-PAF, lyso-platelet-activating factor; PAF, platelet-activating factor; PAF-AH, platelet-activating factor acetylhydrolase.
Paper: The Potential Role of Dietary Platelet-Activating Factor Inhibitors in Cancer Prevention and Treatment. Ronan Lordan, et al. Adv Nutr. 2019 Jan;10(1):148-164. PMC6370273, F2
Pathway figure: The remodeling pathway of PAF and lyso-PAF biosynthesis
